Relations of Homo sapiens ATP5F1D in Recon X, through Pathway Commons
Pathway Commons derived these pairs by rule from the database's reactions. Any PMIDs belong to those reactions, and may not test the pair.

ATP5F1D catalyses a step that follows the step catalysed by AK2 [PMID 195572, 8843353, 9434148, 11485571, 11959398, 12110673 and 1 more]; AK3 [PMID 11485571, 11959398, 12110673, 15528193]; NME4 [PMID 9098850, 9099850, 11959398, 12110673, 15528193].
ATP5F1D catalyses a step that precedes the step catalysed by NME4 [PMID 9098850, 9099850, 11959398, 12110673, 15528193].
ATP5F1D controls consumption of ADP [PMID 11959398, 12110673, 15528193]; hydrogenphosphate [PMID 11959398, 12110673, 15528193].
ATP5F1D controls production of ATP(4-) [PMID 11959398, 12110673, 15528193].
ATP5F1D is in a complex with ATP5F1A [PMID 12110673, 14681455, 25938092, 26297831]; ATP5F1B [PMID 12110673, 14681455, 25938092, 26297831]; ATP5F1C [PMID 12110673, 14681455, 25938092, 26297831]; ATP5F1E [PMID 12110673, 14681455, 25938092, 26297831]; ATP5MC1 [PMID 12110673, 14681455, 25938092, 26297831]; ATP5ME [PMID 12110673, 14681455, 25938092, 26297831]; ATP5MF [PMID 12110673, 14681455, 25938092, 26297831]; ATP5MG [PMID 12110673, 14681455, 25938092, 26297831]; ATP5PB [PMID 12110673, 14681455, 25938092, 26297831]; ATP5PD [PMID 12110673, 14681455, 25938092, 26297831]; ATP5PF [PMID 12110673, 14681455, 25938092, 26297831]; NSF.